MNXR152848: [acyl-carrier-protein] S-acetyltransferase

Reaction: acetyl-CoA (MNXM1104266) + a soluble [acyl-carrier protein] (MNXM740695) = CoA (MNXM727276) + an acetyl-[acp] (MNXM727675)
Mass and charge balanced.
Compounds:
- acetyl-CoA (MNXM1104266; chebi:57288), C23H34N7O17P3S, charge -4, SMILES CC(=O)SCCNC(=O)CCNC(=O)[C@H](O)C(C)(C)COP(=O)([O-])OP(=O)([O-])OC[C@H]1O[C@@H](N2C=NC3=C2N=CN=C3N)[C@H](O)[C@@H]1OP(=O)([O-])[O-]
- a soluble [acyl-carrier protein] (MNXM740695; metacycM:ACP), C14H25N3O8PS*2, charge -1, SMILES [*]N[C@@H](COP(=O)([O-])OCC(C)(C)[C@@H](O)C(=O)NCCC(=O)NCCS)C([*])=O
- CoA (MNXM727276; chebi:57287), C21H32N7O16P3S, charge -4, SMILES CC(C)(COP(=O)([O-])OP(=O)([O-])OC[C@H]1O[C@@H](N2C=NC3=C2N=CN=C3N)[C@H](O)[C@@H]1OP(=O)([O-])[O-])[C@@H](O)C(=O)NCCC(=O)NCCS
- an acetyl-[acp] (MNXM727675; metacycM:ACETYL-ACP), C16H27N3O9PS*2, charge -1, SMILES [*]N[C@@H](COP(=O)([O-])OCC(C)(C)[C@@H](O)C(=O)NCCC(=O)NCCSC(C)=O)C([*])=O
EC numbers: 2.3.1.38 ([acyl-carrier-protein] S-acetyltransferase)

The same reaction in each source database:
- MetaCyc ACP-S-ACETYLTRANSFER-RXN: acetyl-CoA + a soluble [acyl-carrier protein] <=> coenzyme A + an acetyl-[acp]
